# The Sensor Histidine Kinase (SHK) Family (TC 9.B.33)

Transporter Classification Database family. Class 9: Incompletely Characterized Transport Systems; subclass 9.B: Putative transport proteins. Superfamily: BART Superfamily.

The SHK family is a coherent group of proteins of similar structure with the N-terminal hydrophobic 'transporter' domain linked to a C-terminal hydrophilic SHK domain (Mansour et al., 2007). The N-terminal 5 TMS 'transporter' or 'receptor' domain has not been shown to have transport activity.